# Hnf1a-Kdm6a complex
Organism: Mus musculus
Source: CORUM 5.0

Subunits:
- Hnf1a
- Kdm6a